EC 3.5.1.104: peptidoglycan-N-acetylglucosamine deacetylase (BRENDA) (part 2 of 2)
Reaction: peptidoglycan-N-acetyl-D-glucosamine + H2O = peptidoglycan-D-glucosamine + acetate

Expression:
- down-regulated (SfPgdA expression is controlled by PhoP, a phoP mutant does not produce SfPgdA, which results in increased sensitivity to lysozyyme); Shigella flexneri [Kaoukab-Raji 2012]
- up-regulated (HP310 is markedly up-expressed upon cell exposure to oxidative stress); Helicobacter pylori [Wang 2009]
- up-regulated (PgdA is highly expressed under oxidative stress); Helicobacter pylori [Austin 2013]
- up-regulated (SfPgdA expression is enhanced under low magnesium concentration); Shigella flexneri [Kaoukab-Raji 2012]
- up-regulated (expression of the pgdA gene is increased upon interaction of the bacterium with neutrophils in vitro as well as in vivo in experimentally inoculated mice); Streptococcus suis [Fittipaldi 2008]

Localisation:
- the enzyme does not possess a signal peptide; Bacillus cereus [Balomenou 2013]
- cell wall; Listeria monocytogenes, Helicobacter pylori, Mycobacterium tuberculosis [Popowska 2009, Austin 2013, Yang 2014]
- membrane; Bacillus subtilis [Kobayashi 2012]

Source tissue:
- nasopharynx (peptidoglycan modifications during colonizing the mucosal surface of the upper respiratory tract, lysozyme M-sufficient mice); Streptococcus pneumoniae [Davis 2008]

Variants:
- construction of Bacillus anthracis 7702 DELTAba1977 mutant strain; Bacillus anthracis [Balomenou 2018]
- construction of a conditional null mutant of pdaC: the concatenated pM4SD-PdaC is derived from Escherichia coli strain C600 and Bacillus subtilis strain 168 is transformed with the plasmid by single crossing over recombination, resulting in the PdaCp strain; Bacillus subtilis [Kobayashi 2012]
- constructure of a knockout DELTABA2944 mutant; Bacillus cereus, Bacillus anthracis [Balomenou 2013]
- H120F (mutation impairs enzymic function); Shigella flexneri [Kaoukab-Raji 2012]
- H125F (mutation impairs enzymic function); Shigella flexneri [Kaoukab-Raji 2012]
- I419G (kcat/Km is 15fold lower than wild-type value); Streptococcus pneumoniae [Blair 2005]
- K304I (kcat/Km is 1.7fold higher than wild-type value); Streptococcus pneumoniae [Blair 2005]
- L222V (mutant exhibits sensitivity to lysozyme similar to wild-type, acticity is similar to wild-type); Shigella flexneri [Kaoukab-Raji 2012]
- L302A (kcat/Km is 2.5fold higher than wild-type value); Streptococcus pneumoniae [Blair 2005]

Subunits:
- enzyme domain structure and structure comparisons, overview; Bacillus subtilis [Kobayashi 2012]
- x * 53000, recombinant truncated enzyme, SDS-PAGE; Bacillus subtilis [Kobayashi 2012]
- homotetramer; Helicobacter pylori [Munan Shaik 2014]
- tetramer; Helicobacter pylori [Munan Shaik 2014]
- tetramer (crystallization data and gel filtration); Helicobacter pylori [Shaik 2011]

Molecular weight:
- 53000 Da (x * 53000, recombinant truncated enzyme, SDS-PAGE); Bacillus subtilis [Kobayashi 2012]

pH optimum:
- 6; Bacillus cereus [Balomenou 2018]
- 6 (enzyme BC1960); Bacillus cereus [Psylinakis 2005]
- 6.8; Bacillus cereus [Balomenou 2018]
- 7; Bacillus cereus, Mycobacterium tuberculosis [Araki 1971, Yang 2014]
- 7 (assay at); Bacillus subtilis [Kobayashi 2012]
- 7.3 (assay at); Bacillus anthracis [Balomenou 2018]
- 8 (enzyme BC3618); Bacillus cereus [Psylinakis 2005]

Temperature optimum:
- 22 °C (assay at room temperature); Bacillus cereus [Balomenou 2018]
- 37 °C; Mycobacterium tuberculosis [Yang 2014]
- 37 °C (assay at); Bacillus subtilis, Bacillus anthracis [Kobayashi 2012, Balomenou 2018]
- 37 °C (enzyme BC3618); Bacillus cereus [Psylinakis 2005]
- 50 °C; Bacillus cereus [Balomenou 2018]
- 50 °C (enzyme BC1960); Bacillus cereus [Psylinakis 2005]

Thermal stability:
- 50 °C (enzyme BC1960 retains 95% of its activity after 24 h); Bacillus cereus [Psylinakis 2005]
- 50 °C (enzyme BC3618 is inactivated after 1h); Bacillus cereus [Psylinakis 2005]

Crystal structure:
- crystal structure analysis of Zn-bound and acetate-bound Bc1974 enzyme, PDB ID 5N1J, structure comparisons. Analysis of X-ray crystal structures of the NodB domain of Bc1974, the conserved catalytic core of CE4s, in the unliganded form and in complex with four known metalloenzyme inhibitors and two amino acid hydroxamates that target the active site metal; Bacillus cereus [Giastas 2018]
- crystal structure analysis of Zn-bound enzyme; Bacillus cereus, Bacillus anthracis, Helicobacter pylori [Balomenou 2018, Bhattacharjee 2017]
- hanging-drop vapour diffusion method; Bacillus cereus [Tsalafouta 2008]
- hanging-drop vapour diffusion method, enzyme is crystallized in the presence of (GlcNAc)6; Bacillus cereus [Tsalafouta 2008]
- purified recombinant N-terminally His6-tagged enzyme, vapor diffusion technique, mixing of 18 mg/ml protein solution with 0.2 M ammonium sulfate, 0.1 M tris sodium citrate, pH 5.6, and 15% w/v PEG 4000, 20°C, X-ray diffraction structure determination and analysis at 2.2 A resolution; Helicobacter pylori [Munan Shaik 2014]
- purified recombinant N-terminally His6-tagged enzyme, vapor diffusion technique, mixing of 18 mg/ml protein solution with precipitant solution containing 0.2 M ammonium sulfate, 0.1 M tris sodium citrate, pH 5.6, and 15% w/v PEG 4000, 20°C, X-ray diffraction structure determination and analysis at 2.2 A resolution, molecular replacement and modeling; Helicobacter pylori [Munan Shaik 2014]
- sitting-drop vapor diffusion method, native crystal structure and product complexes of SpPgdA; Streptococcus pneumoniae [Blair 2005]
- to 2.57 A resolution. The polypeptide folds into a single domain, characterized by a non-canonical TIM-barrel fold. Nine beta-strands are arranged in a central barrel surrounded by six alpha-helices. Four monomers are present in the asymmetric unit, arranged around a four-fold rotation axis; Helicobacter pylori [Shaik 2011]

Cloning:
- cloning of pgdA on a multicopy plasmid vector results in an increased degree of peptidoglycan deacetylation; Lactococcus lactis [Meyrand 2007]
- expressed in Escherichia coli; Bacillus cereus [Tsalafouta 2008]
- expression in Escherichia coli; Bacillus cereus, Helicobacter pylori [Tsalafouta 2008, Shaik 2011]
- gene ba1977; Bacillus anthracis [Balomenou 2013]
- gene ba2944; Bacillus anthracis [Balomenou 2013]
- gene bc1960; Bacillus cereus [Balomenou 2013]
- gene bc3618; Bacillus cereus [Balomenou 2013]
- gene BC_1974, sequence comaprisons; Bacillus cereus [Giastas 2018]
- gene hp0310, expression as N-terminally His6-tagged enzyme; Helicobacter pylori [Munan Shaik 2014]
- gene hp0310, sequence comparison, recombinant expression of N-terminally His6-tagged enzyme; Helicobacter pylori [Munan Shaik 2014]
- gene pdcA, overexpression of His-tagged truncated enzyme, lacking the transmembrane region, in Escherichia coli strain JM109, subcloning in Escherichia coli strain C600; Bacillus subtilis [Kobayashi 2012]
- gene pgdA, in the wild type, pgdAmRNAhalf-life is 13 min, whereas the half-life for the acnB strain is 7 min, apo-AcnB binds to the 3'-untranslated region of the pgdA RNA transcript. AcnB-pgdA transcript binding is abolished by the addition of iron. Real-time quantitative PCR enzyme expression analysis and RNA footprinting; Helicobacter pylori [Austin 2013]
- gene Rv1096, sequence comparisons, recombinant expression in Escherichia coli strain ER2566 and in Mycobacterium smegmatis strain mc2155, deacetylation of cell wall peptidoglycan by the recombinant enzyme leads to lysozyme resistance in Mycobacterium smegmatis; Mycobacterium tuberculosis [Yang 2014]
- generation of mutant (pgdA and pgdAadr) and revertant strains; Streptococcus pneumoniae [Davis 2008]
- the gene bc1960 is cloned and expressed in Escherichia coli; Bacillus cereus [Psylinakis 2005]
- the gene bc3618 is cloned and expressed in Escherichia coli; Bacillus cereus [Psylinakis 2005]

Purification:
- hexa-His-tagged form of PgdA; Listeria monocytogenes [Popowska 2009]
- partial AHU 1030; Bacillus cereus [Araki 1971]
- recombinant His-tagged truncated enzyme from Escherichia coli strain JM109 by affinity chromatography and dialysis; Bacillus subtilis [Kobayashi 2012]
- recombinant N-terminally His6-tagged enzyme; Helicobacter pylori [Munan Shaik 2014]

Application:
- medicine (construction of a mutant pgdA strain and a pgdA-overexpressing strain and comparison of the pharmacokinetics properties of these recombinant strains with that of a wild-type strain, all producing the same model antigen, the human papillomavirus type-16 E7 protein, in the gastrointestinal tract of mice. There is no correlation between survival, at the ileum level, of bacteria intragastrically administered in mice and bacteria sensitivity or resistance to lysozyme. Neither lysozyme-sensitive nor lysozyme-resistant phenotype in Lactococcus lactis enhances significantly the potential of this bacterium as mucosal delivery live vector); Lactococcus lactis [Watterlot 2010]
- pharmacology (studies on peptidoglycan modifications by Streptococcus pneumoniae); Streptococcus pneumoniae [Davis 2008]

Names used:
- BA1961; Bacillus anthracis [Balomenou 2018]
- BA1977; Bacillus anthracis [Balomenou 2013, Balomenou 2018]
- BA2944; Bacillus anthracis [Balomenou 2013]
- BC1960; Bacillus cereus [Balomenou 2013, Balomenou 2018]
- Bc1974; Bacillus cereus [Giastas 2018, Balomenou 2018]
- BC3618; Bacillus cereus [Balomenou 2013]
- BC_1960; Bacillus cereus [Balomenou 2018]
- BC_1974; Bacillus cereus [Balomenou 2018]
- enzyme BC1960; Bacillus cereus [Psylinakis 2005]
- enzyme BC3618; Bacillus cereus [Psylinakis 2005]
- GlcNAc deacetylase; Bacillus subtilis [Kobayashi 2012]
- HP0310; Helicobacter pylori [Shaik 2011, Munan Shaik 2014]
- HP310; Helicobacter pylori [Wang 2009]
- HpPgdA; Helicobacter pylori [Shaik 2011, Munan Shaik 2014]
- Lmo0415; Listeria monocytogenes [Popowska 2009]
- MurNAc deacetylase; Bacillus subtilis [Kobayashi 2012]
- N-acetylglucosamine deacetylase; Streptococcus pneumoniae [Davis 2008]
- N-acetylglucosamine deacetylase BC1960; Bacillus cereus [Tsalafouta 2008]
- PdaC; Bacillus subtilis [Kobayashi 2012]
- peptidoglycan deacetlyase; Helicobacter pylori [Munan Shaik 2014]
- peptidoglycan deacetylase; Helicobacter pylori, Bacillus cereus, Bacillus anthracis [Wang 2009, Austin 2013, Balomenou 2013, Bhattacharjee 2017]
- peptidoglycan GlcNAc deacetylase; Streptococcus pneumoniae [Blair 2005]
- peptidoglycan GlcNAc deacetylases; Bacillus cereus, Bacillus anthracis [Balomenou 2018]
- peptidoglycan N-acetylglucosamine deacetylase; Bacillus cereus, Lactococcus lactis, Listeria monocytogenes, Bacillus anthracis [Tsalafouta 2008, Psylinakis 2005, Meyrand 2007, Popowska 2009, Giastas 2018, Balomenou 2018]
- peptidoglycan N-acetylglucosamine deacetylase BC1960; Bacillus cereus [Tsalafouta 2008]
- PG N-deacetylase; Listeria monocytogenes [Boneca 2007]
- Pgd; Listeria monocytogenes [Rae 2011]
- pgdA; Lactococcus lactis, Listeria monocytogenes, Streptococcus suis, Streptococcus pneumoniae, Helicobacter pylori [Meyrand 2007, Boneca 2007, Popowska 2009, Fittipaldi 2008, Davis 2008, Bui 2011, Austin 2013, Munan Shaik 2014]
- pgdA_1; Bacillus anthracis [Balomenou 2018]
- pgdA_2; Bacillus anthracis [Balomenou 2018]
- PGNG-dac; Bacillus cereus, Bacillus anthracis [Balomenou 2013]
- PGNGdacs; Bacillus cereus, Bacillus anthracis [Balomenou 2018]
- polysaccharide deacetylase; Helicobacter pylori, Bacillus cereus, Bacillus anthracis [Munan Shaik 2014, Balomenou 2018]
- polysaccharide deacetylase C; Bacillus subtilis [Kobayashi 2012]
- Rv1096 protein; Mycobacterium tuberculosis [Yang 2014]
- SfPgdA; Shigella flexneri [Kaoukab-Raji 2012]
- SpPgdA; Streptococcus pneumoniae [Blair 2005]
- yheN; Bacillus anthracis [Balomenou 2018]
- YjeA; Bacillus subtilis [Kobayashi 2012]

References:
[Araki 1971] Araki, Y.; Fukuoka, S.; Oba, S.; Ito, E. Enzymatic deacetylation of N-acetylglucosamine residues in peptidoglycan from Bacillus cereus cell walls (1971), Biochem. Biophys. Res. Commun., 45, 751-758.
[Tsalafouta 2008] Tsalafouta, A.; Psylinakis, E.; Kapetaniou, E.G.; Kotsifaki, D.; Deli, A.; Roidis, A.; Bouriotis, V.; Kokkinidis, M. Purification, crystallization and preliminary X-ray analysis of the peptidoglycan N-acetylglucosamine deacetylase BC1960 from Bacillus cereus in the presence of its substrate (GlcNAc)6 (2008), Acta Crystallogr. Sect. F, 64, 203-205.
[Psylinakis 2005] Psylinakis, E.; Boneca, I.G.; Mavromatis, K.; Deli, A.; Hayhurst, E.; Foster, S.J.; Varum, K.M.; Bouriotis, V. Peptidoglycan N-Acetylglucosamine Deacetylases from Bacillus cereus, Highly Conserved Proteins in Bacillus anthracis (2005), J. Biol. Chem., 280, 30856-30863.
[Meyrand 2007] Meyrand, M.; Boughammoura, A.; Courtin, P.; Mezange, C.; Guillot, A.; Chapot-Chartier, M.P. Peptidoglycan N-acetylglucosamine deacetylation decreases autolysis in Lactococcus lactis (2007), Microbiology, 153, 3275-3285.
[Blair 2005] Blair, D.E.; Schuttelkopf, A.W.; MacRae, J.I.; van Aalten, D.M.F. Structure and metal-dependent mechanism of peptidoglycan deacetylase, a streptococcal virulence factor (2005), Proc. Natl. Acad. Sci. USA, 102, 15429-15434.
[Boneca 2007] Boneca, I.G.; Dussurget, O.; Cabanes, D.; Nahori, M.A.; Sousa, S.; Lecuit, M.; Psylinakis, E.; Bouriotis, V.; Hugot, J.P.; Giovannini, M.; Coyle, A.; Bertin, J.; Namane, A.; Rousselle, J.C.; Cayet, N.; Prevost, M.C.; Balloy, V.; Chignard, M.; Philpott, D.J.; Cossart, P.; Girardin, S.E. A critical role for peptidoglycan N-deacetylation in Listeria evasion from the host innate immune system (2007), Proc. Natl. Acad. Sci. USA, 104, 997-1002.
[Wang 2009] Wang, G.; Olczak, A.; Forsberg, L.S.; Maier, R.J. Oxidative stress-induced peptidoglycan deacetylase in Helicobacter pylori (2009), J. Biol. Chem., 284, 6790-6800.
[Popowska 2009] Popowska, M.; Kusio, M.; Szymanska, P.; Markiewicz, Z. Inactivation of the wall-associated de-N-acetylase (PgdA) of Listeria monocytogenes results in greater susceptibility of the cells to induced autolysis (2009), J. Microbiol. Biotechnol., 19, 932-945.
[Fittipaldi 2008] Fittipaldi, N.; Sekizaki, T.; Takamatsu, D.; Dominguez-Punaro Mde, L.; Harel, J.; Bui, N.K.; Vollmer, W.; Gottschalk M. Significant contribution of the pgdA gene to the virulence of Streptococcus suis (2008), Mol. Microbiol., 70, 1120-1135.
[Davis 2008] Davis, K.M.; Akinbi, H.T.; Standish, A.J.; Weiser, J.N. Resistance to mucosal lysozyme compensates for the fitness deficit of peptidoglycan modifications by Streptococcus pneumoniae (2008), PLoS Pathog., 4, e1000241.
[Bui 2011] Bui, N.K.; Turk, S.; Buckenmaier, S.; Stevenson-Jones, F.; Zeuch, B.; Gobec, S.; Vollmer, W. Development of screening assays and discovery of initial inhibitors of pneumococcal peptidoglycan deacetylase PgdA (2011), Biochem. Pharmacol., 82, 43-52.
[Rae 2011] Rae, C.S.; Geissler, A.; Adamson, P.C.; Portnoy, D.A. Mutations of the Listeria monocytogenes peptidoglycan N-deacetylase and O-acetylase result in enhanced lysozyme sensitivity, bacteriolysis, and hyperinduction of innate immune pathways (2011), Infect. Immun., 79, 3596-3606.
[Watterlot 2010] Watterlot, L.; Meyrand, M.; Gaide, N.; Kharrat, P.; Blugeon, S.; Gratadoux, J.J.; Flores, M.J.; Langella, P.; Chapot-Chartier, M.P.; Bermudez-Humaran, L.G. Variations of N-acetylation level of peptidoglycan do not influence persistence of Lactococcus lactis in the gastrointestinal tract (2010), Int. J. Food Microbiol., 144, 29-34.
[Kaoukab-Raji 2012] Kaoukab-Raji, A.; Biskri, L.; Bernardini, M.L.; Allaoui, A. Characterization of SfPgdA, a Shigella flexneri peptidoglycan deacetylase required for bacterial persistence within polymorphonuclear neutrophils (2012), Microbes Infect., 14, 619-627.
[Shaik 2011] Shaik, M.M.; Cendron, L.; Percudani, R.; Zanotti, G. The structure of Helicobacter pylori HP0310 reveals an atypical peptidoglycan deacetylase (2011), PLoS ONE, 6, e19207.
[Austin 2013] Austin, C.M.; Maier, R.J. Aconitase-mediated posttranscriptional regulation of Helicobacter pylori peptidoglycan deacetylase (2013), J. Bacteriol., 195, 5316-5322.
[Kobayashi 2012] Kobayashi, K.; Sudiarta, I.P.; Kodama, T.; Fukushima, T.; Ara, K.; Ozaki, K.; Sekiguchi, J. Identification and characterization of a novel polysaccharide deacetylase C (PdaC) from Bacillus subtilis (2012), J. Biol. Chem., 287, 9765-9776.
[Balomenou 2013] Balomenou, S.; Fouet, A.; Tzanodaskalaki, M.; Couture-Tosi, E.; Bouriotis, V.; Boneca, I.G. Distinct functions of polysaccharide deacetylases in cell shape, neutral polysaccharide synthesis and virulence of Bacillus anthracis (2013), Mol. Microbiol., 87, 867-883.
[Munan Shaik 2014] Munan Shaik, M.; Bhattacharjee, N.; Bhattacharjee, A.; Field, M.; Zanotti, G. Characterization of the divalent metal binding site of bacterial polysaccharide deacetylase using crystallography and quantum chemical calculations (2014), Proteins, 82, 1311-1318.
[Yang 2014] Yang, S.; Zhang, F.; Kang, J.; Zhang, W.; Deng, G.; Xin, Y.; Ma, Y. Mycobacterium tuberculosis Rv1096 protein: gene cloning, protein expression, and peptidoglycan deacetylase activity (2014), BMC Microbiol., 14, 174.
[Giastas 2018] Giastas, P.; Andreou, A.; Papakyriakou, A.; Koutsioulis, D.; Balomenou, S.; Tzartos, S.J.; Bouriotis, V.; Eliopoulos, E.E. Structures of the peptidoglycan N-acetylglucosamine deacetylase Bc1974 and its complexes with zinc metalloenzyme inhibitors (2018), Biochemistry, 57, 753-763 .
[Balomenou 2018] Balomenou, S.; Koutsioulis, D.; Tomatsidou, A.; Tzanodaskalaki, M.; Petratos, K.; Bouriotis, V. Polysaccharide deacetylases serve as new targets for the design of inhibitors against Bacillus anthracis and Bacillus cereus (2018), Bioorg. Med. Chem., 26, 3845-3851 .
[Bhattacharjee 2017] Bhattacharjee, N.; Feliks, M.; Shaik, M.M.; Field, M.J. Catalytic mechanism of peptidoglycan deacetylase a computational study (2017), J. Phys. Chem. B, 121, 89-99 .